PIK3R2: pathway-derived functional interactions
Reactome functional interaction network. Organism: Homo sapiens.

- PIK3R2 acts on [activation] MDM2.
- PIK3R2 acts on [catalysis] AKT1.
- PIK3R2 is acted on by [activation] IL1RAP, IL1RL1, IL33, IRAK1, IRAK4, MYD88, TRAF6.
- PIK3R2 is acted on by [catalysis, same complex, shared input] KDR.
- PIK3R2 is acted on by [catalysis] CD80, PTK2, PTK2B.
- PIK3R2 is acted on by [expression control] SPI1.
- PIK3R2 is functionally linked, without direction, to [same complex, shared input] ALK, ALKAL1, ALKAL2, ANGPT1, AXL, B2M, CD247, CD2AP, CD3G, CDH5, CLIP1, CTNNB1, FCGR1A, FCGR2A, FCGR3A, FLT4, FYN, GAB2, GRB2, HLA-E, HRAS, IGHG1, IGHG2, IGHG3, IGHG4, IGHV, IGHV1-2, IGHV1-46, IGHV1-69, IGHV2-5, IGHV2-70, IGHV3-11, IGHV3-13, IGHV3-23, IGHV3-30, IGHV3-33, IGHV3-48, IGHV3-53, IGHV3-7, IGHV3-9, IGHV4-34, IGHV4-39, IGHV4-59, IGHV7-81, IGKC, IGKV1-12, IGKV1-16, IGKV1-17, IGKV1-33, IGKV1-39, IGKV1-5, IGKV1D-12, IGKV1D-16, IGKV2-29, IGKV2-30, IGKV2D-28, IGKV2D-30, IGKV2D-40, IGKV3-11, IGKV3-15, IGKV3-20, IGKV3D-20, IGKV4-1, IGKV5-2, IGLC1, IGLC2, IGLC3, IGLC6, IGLC7, IGLV, IGLV1-40, IGLV1-44, IGLV1-47, IGLV1-51, IGLV2-11, IGLV2-14, IGLV2-23, IGLV2-8, IGLV3-1, IGLV3-19, IGLV3-21, IGLV3-25, IGLV3-27, IGLV6-57, IGLV7-43, IRS1, IRS2, KIRREL1, KLRC2, KLRD1, KLRK1, KRAS, LAT2, LCK, LTK, NGF, NPHS1, NRAS, NTRK1, PDGFA, PDGFB, PDGFRA, PDGFRB, PECAM1, PIK3CB, SH2D2A, SHC1, SOS1, SRC, SYK, TEK, TRAT1, TREM2, TYROBP, V1-11, V1-13, V1-16, V1-20, V1-3, V1-5, V1-7, V1-9, V2-11, V2-15, V2-17, V2-19, V2-8, V3-2, V3-3, V3-4, V4-1, V4-2, V4-6, V5-1, V5-4, V5-6, VEGFA.
- PIK3R2 is functionally linked, without direction, to [same complex] FGF1, FGF10, FGF16, FGF17, FGF18, FGF19, FGF2, FGF20, FGF22, FGF23, FGF3, FGF4, FGF5, FGF6, FGF7, FGF8, FGF9, FGFR1, FGFR2, FGFR3, FGFR4, FRS2, GAB1, KL, KLB, NPM1, PIK3CA, PIK3CD, PTPN11.
- PIK3R2 is inhibited by (-) [inhibition] PTEN.